Egtazic Acid
Danio rerio, Comparative Toxicogenomics Database, MeSH D004533

Effects on cell and tissue processes:
- Egtazic Acid promotes the reaction [[Water Pollutants, Chemical affects calcium ion import] which results in decreased import of Calcium], in Testis (PMID 33722738)
